Class: enzyme

Ligands:
- Approved drug: emicizumab (antibody, binding; pKd 5.7; human; PMID 28451690)
- Approved drug: apixaban (inhibitor, inhibition, selective; pKi 10.1; human; PMID 18315548)
- Approved drug: betrixaban (inhibitor, inhibition, selective; pKi 9.9; human; PMID 19297154)
- Approved drug: edoxaban (inhibitor, inhibition, selective; pKi 9.2; human; PMID 20503967, 18624979)
- Approved drug: rivaroxaban (inhibitor, inhibition, selective; pKi 9.4; human; PMID 15748242)
- denecimig (antibody, binding; pKd 6.5; human; PMID 34077951)
- denecimig (antibody, binding; pKd 5.8; human; PMID 34077951)
- BAY 3389934 (inhibitor, inhibition; pIC50 9.1; human; Antithrombotic effect occurs via the inhibition of the activated form, Xa)
- DX-9065a (inhibitor, inhibition, selective; pKi 7.4; human; Antithrombotic effect occurs via the inhibition of the activated form, Xa; PMID 15102016, 8029795)
- JTV-803 (inhibitor, inhibition, selective; pKi 7.7; human; Antithrombotic effect occurs via the inhibition of the activated form, Xa; PMID 15102016, 11675032)
- eribaxaban (inhibitor, inhibition, selective; pIC50 9.2; human; PMID 19231206)
- otamixaban (inhibitor, inhibition; pKi 9.4; human; PMID 12039587)
- zifaxaban (inhibitor, inhibition, selective; pKi 9.3; human; PMID 30298304)

Target: coagulation factor X
Family: Blood coagulation components; S1: Chymotrypsin
Genes: human F10; mouse F10; rat F10